A compound

[Properties]
* Formula: C21H23N2O3
* Exact mass: 351.1709
* Mol weight: 351.42

[Reactions]
* this compound <=> 17-Dehydropreakuammicine + H+ (R13329, EC 1.14.19.80)
* (19E)-Geissoschizine + Oxygen + [Reduced NADPH---hemoprotein reductase] + H+ <=> this compound + [Oxidized NADPH---hemoprotein reductase] + 2 H2O (R13342, EC 1.14.19.80)
* 17-Dehydrostemmadenine + NADP+ <=> this compound + NADPH (R13348, EC 1.5.1.56)

[Pathways]
* Indole alkaloid biosynthesis (map00901)
* Metabolic pathways (map01100)
* Biosynthesis of secondary metabolites (map01110)

[Modules]
* Vinblastine biosynthesis, geissoschizine => vinblastine (M00965)
* Strychnine biosynthesis, geissoschizine => strychnine (M00980)

This compound is 3,17-Didehydrostemmadenine.
KEGG compound C22936
